RHEA:78135: a 3-acyl-sn-glycerol + a 1,2-diacyl-sn-glycero-3-phosphocholine = a 1,3-diacylglycerol + a 2-acyl-sn-glycero-3-phosphocholine

Participants:
- a 3-acyl-sn-glycerol [3-acyl-sn-glycerol]: CHEBI:64760; formula C4H7O4R, charge 0; SMILES *C(=O)OC[C@H](O)CO
- a 1,2-diacyl-sn-glycero-3-phosphocholine [1,2-diacyl-sn-glycero-3-phosphocholine]: CHEBI:57643; formula C10H18NO8PR2, charge 0; SMILES [1*]C(=O)OC[C@H](COP(=O)([O-])OCC[N+](C)(C)C)OC([2*])=O
- a 1,3-diacylglycerol [1,3-diglyceride]: CHEBI:47777; formula C5H6O5R2, charge 0; SMILES [1*]C(=O)OCC(O)COC([2*])=O
- a 2-acyl-sn-glycero-3-phosphocholine [2-acyl-sn-glycero-3-phosphocholine]: CHEBI:57875; formula C9H19NO7PR, charge 0; SMILES [1*]C(=O)O[C@H](CO)COP(=O)([O-])OCC[N+](C)(C)C
Reaction SMILES (left to right): *C(=O)OC[C@H](O)CO.[1*]C(=O)OC[C@]([H])(COP(=O)([O-])OCC[N+](C)(C)C)OC([2*])=O>>[1*]C(=O)OCC(O)COC([2*])=O.[1*]C(=O)O[C@H](CO)COP(=O)([O-])OCC[N+](C)(C)C
Status: preliminary, chemically balanced.

Enzymes curated in Swiss-Prot (5 proteins, 5 organisms):
- Bos taurus (Bovine): PLA2G15, Lysosomal phospholipase A and acyltransferase (Q8WMP9; physiological direction left-to-right; by similarity)
- Canis lupus familiaris (Dog) (Canis familiaris): PLA2G15, Lysosomal phospholipase A and acyltransferase (Q6XPZ3; physiological direction left-to-right; by similarity)
- Homo sapiens (Human): PLA2G15, Lysosomal phospholipase A and acyltransferase (Q8NCC3; physiological direction left-to-right; by similarity)
- Mus musculus (Mouse): Pla2g15, Lysosomal phospholipase A and acyltransferase (Q8VEB4; physiological direction left-to-right; curator inference; PMID:17626977)
- Rattus norvegicus (Rat): Pla2g15, Lysosomal phospholipase A and acyltransferase (Q675A5; physiological direction left-to-right; by similarity)

Literature: PMID:17626977
